Pathway figure: L-serine metabolic pathways in intestinal cells
Paper: L-serine at the crossroads of microbiota, intestinal health, and disorders. Amandine Devaux, et al. Commun Biol. 2026;9(NA). PMC13168631, F1
Automatic matches of the figure's words to Homo sapiens gene names (unchecked): PHGDH, SHMT2, MTHFR, PSPH, SHMT1, PSAT1, GNMT

Caption: The serine synthesis pathway occurs in three enzymatic steps (A, B). First, phosphoglycerate dehydrogenase (PHGDH) catalyzes the NAD⁺-dependent oxidation of 3-phosphoglycerate (derived from glycolysis or gluconeogenesis - A) to 3-phosphohydroxypyruvate. Secondly, glutamate-dependent phosphoserine aminotransferase 1 (PSAT1) converts 3-phosphohydroxypyruvate to 3-phosphoserine (B). Finally, phosphoserine phosphatase (PSPH) hydrolyzes 3-phosphoserine to produce L-serine (B). The interconversion between L-serine and glycine integrates it into the folate cycle (mitochondria and/or cytosol) (C, D) and subsequently into the methionine cycle (E), contributing to purine nucleotide synthesis and methylation reactions, respectively. Additionally, L-serine serves as a precursor for H2S and cysteine synthesis, which is further utilized in the biosynthesis of glutathione via the transsulfuration pathway (F). L-serine can also be obtained through the proteolytic degradation of endogenous proteins (G). Abbreviations: ATP Adenosine triphosphate, CBS Cystathionine beta synthase, CSE Cystathionine gamma-lyase, GLUT Glucose transporter, GCL Glutamate cysteine ligase, GNMT Glycine N-methyltransferase, GS Glutathione synthase, H2S Hydrogen sulfide, MAT Methionine adenosyltransferase, MTHFR 5,10-Methylenetetrahydrofolate reductase, MS Methionine synthetase, Oxidized nicotinamide adenine dinucleotide (NAD+), NADH Reduced nicotinamide adenine dinucleotide, NADPH Reduced nicotinamide adenine dinucleotide phosphate, PHGDH Phosphoglycerate dehydrogenase, Pi Inorganic phosphate, PPi Inorganic pyrophosphate, PSAT Phosphoserine aminotransferase 1, PSPH Phosphoserine phosphatase, SAM S-adenosylmethionine, SAH S-adenosyl-L-homocysteine, SAHH S-adenosyl-L-homocysteine hydrolase, SHMT Serine hydroxymethyltransferase
